# PGBD2
Organism: Homo sapiens
Identifier: Q6P3X8
Protein name: PiggyBac transposable element-derived protein 2

Regulation collected from pathway and interaction resources:
AR (Androgen receptor) regulates transcription of PGBD2 [HTRIdb; PMID 20610535]
FOXP3 (Forkhead box protein P3) regulates transcription of PGBD2 [HTRIdb; PMID 20554955]

Intercellular roles and location: intracellular, transmembrane